Subunit: KCNK9
Organism: Homo sapiens

Complexes listed under this subunit:
KCNK9 x2 [PDB; PDB:8k1j, PDB:9g9v, PDB:9g9w, PDB:8k1v, PDB:8k1q, PDB:8k1z]